Pathway: protoporphyrin-IX biosynthesis
Organism: Teredinibacter turnerae (strain ATCC 39867 / T7901)

Class: Porphyrin-containing compound metabolism

Sub-pathway: 5-aminolevulinate from L-glutamyl-tRNA(Glu)
Step 1 of 2: Glutamyl-tRNA reductase, gene hemA (TERTU_3845), UniProt C5BSZ7, EC 1.2.1.70
  (S)-4-amino-5-oxopentanoate + tRNA(Glu) + NADP(+) = L-glutamyl-tRNA(Glu) + NADPH + H(+) [RHEA:12344]
  Evidence for the pathway: by sequence model
Step 2 of 2: Glutamate-1-semialdehyde 2,1-aminomutase, gene hemL (TERTU_3069), UniProt C6AR33, EC 5.4.3.8
  (S)-4-amino-5-oxopentanoate = 5-aminolevulinate [RHEA:14265]
  Cofactors: pyridoxal 5'-phosphate
  Location: Cytoplasm
  Evidence for the pathway: by sequence model

Sub-pathway: coproporphyrinogen-III from 5-aminolevulinate
Step 4 of 4: Uroporphyrinogen decarboxylase, gene hemE (TERTU_3573), UniProt C5BRJ3, EC 4.1.1.37
  uroporphyrinogen III + 4 H(+) = coproporphyrinogen III + 4 CO2 [RHEA:19865]
  Location: Cytoplasm
  Evidence for the pathway: by sequence model
